A compound

## Properties
* Formula: C7H7ClO
* Exact mass: 142.0185
* Mol weight: 142.58

Name of this compound: 4-Chloro-m-cresol
KEGG compound C14331
Also called: 4-Chloro-3-methylphenol; Chlorocresol

## Comment
* Same as: D03468

## Cross-references
* CAS: 59-50-7
* PubChem: 17395331
* ChEBI: 34395
* PDB-CCD: 43M[PDBj]
* NIKKAJI: J4.604C
